Organism: Homo sapiens

Regulation collected from pathway and interaction resources:
Signalling regulators without a cited paper, each activates [this complex]: HRAS, KRAS, NRAS [KEGG-MEDICUS]

Intercellular roles and location: intracellular, receptor

Target: PIK3CA+PIK3R3
Identifier: complex of P42336_Q92569